MED20 (mediator complex subunit 20)
Signalling relations curated in SPIKE. Organism: Homo sapiens.

Interacts with: MED26 (Y2H) [PMID 17145710]; MED19 (Y2H) [PMID 17145710]; ESR2 [PMID 11867769]; CDK19 (Y2H) [PMID 17145710]; MED10 (Y2H) [PMID 17145710]; MED14 (Y2H) [PMID 17145710]; MED9 (Y2H) [PMID 17145710]; MED29 (Y2H) [PMID 14576168, 17145710]